Pathway: lipoprotein biosynthesis (signal peptide cleavage)
Organism: Streptomyces coelicolor (strain ATCC BAA-471 / A3(2) / M145)

Class: Protein modification

Member: Lipoprotein signal peptidase, gene lspA (SCO2074), UniProt Q9S2X7, EC 3.4.23.36
  Release of signal peptides from bacterial membrane prolipoproteins. Hydrolyzes -Xaa-Yaa-Zaa-|-(S,diacylglyceryl)Cys-, in which Xaa is hydrophobic (preferably Leu), and Yaa (Ala or Ser) and Zaa (Gly or Ala) have small, neutral side chains.
  Location: Cell membrane; Multi-pass membrane protein
  Function: This protein specifically catalyzes the removal of signal peptides from prolipoproteins.
  Evidence for the pathway: by sequence model
